MNXR164021: ornithine lipid N-methyltransferase

Reaction: 3 S-adenosyl-L-homocysteine (MNXM1102167) + 3 H(+) (MNXM1) + an N,N,N-trimethylornithine lipid (MNXM743960) = 3 S-adenosyl-L-methionine (MNXM1363767) + an ornithine lipid (MNXM732251)
Mass and charge balanced.
Compounds:
- S-adenosyl-L-homocysteine (MNXM1102167; chebi:57856), C14H20N6O5S, charge 0, SMILES NC1=NC=NC2=C1N=CN2[C@@H]1O[C@H](CSCC[C@H]([NH3+])C(=O)[O-])[C@@H](O)[C@H]1O
- H(+) (MNXM1; mnx:PROTON), H, charge 1, SMILES [H+]
- an N,N,N-trimethylornithine lipid (MNXM743960; metacycM:NNN-Trimethyl-Ornithine-Lipid), C14H24N2O5*2, charge 0, SMILES [*]CC(=O)O[C@H](C[*])CC(=O)N[C@@H](CCC[N+](C)(C)C)C(=O)[O-]
- S-adenosyl-L-methionine (MNXM1363767; chebi:59789), C15H23N6O5S, charge 1, SMILES C[S+](CC[C@H]([NH3+])C(=O)[O-])C[C@H]1O[C@@H](N2C=NC3=C2N=CN=C3N)[C@H](O)[C@@H]1O
- an ornithine lipid (MNXM732251; metacycM:ORNITHINE-LIPIDS), C11H18N2O5*2, charge 0, SMILES [*]CC(=O)O[C@H](C[*])CC(=O)N[C@@H](CCC[NH3+])C(=O)[O-]
EC numbers: 2.1.1.344 (ornithine lipid N-methyltransferase)

The same reaction in each source database:
- MetaCyc RXN-18679: 3 S-adenosyl-L-methionine + an ornithine lipid => an N,N,N-trimethylornithine lipid + 3 S-adenosyl-L-homocysteine + 3 H+
